KSR1-RAF1-MEK complex

Organism: Homo sapiens

Subunits
Kinase suppressor of Ras 1 (KSR1, UniProt Q8IVT5). Location-regulated scaffolding protein connecting MEK to RAF. Promotes MEK and RAF phosphorylation and activity through assembly of an activated signaling complex. By itself, it has no demonstrated kinase activity
RAF proto-oncogene serine/threonine-protein kinase (RAF1, UniProt P04049), EC 2.7.11.1. Involved in the transduction of mitogenic signals from the cell membrane to the nucleus. Part of the Ras-dependent signaling pathway from receptors to the nucleus. Protects cells from apoptosis mediated by STK3